Type: chemical
Organism: Homo sapiens

Targets:
1. [this chemical] down-regulates SLC6A1 by chemical inhibition. Other
2. [this chemical] down-regulates SLC6A11 by chemical inhibition. Other
3. [this chemical] down-regulates SLC6A12 by chemical inhibition. Other
4. [this chemical] down-regulates SLC6A13 by chemical inhibition. Other

Regulator: 85375-15-1
Identifier: CID:6917797